P4HB (prolyl 4-hydroxylase, beta polypeptide)
Signalling relations curated in SPIKE. Organism: Homo sapiens.

Member of: Prolyl 4 hydroxylase (complex)
Interacts with: H2AX (IP) [PMID 20000738]; ERO1A [PMID 10970843]; CD2BP2 (Y2H) [PMID 17145710, 17353931]; MED26 (Y2H) [PMID 17145710]; FTSJ1 (Y2H) [PMID 17145710]; COL10A1 [PMID 10436013]; PUF60 (IP) [PMID 17353931]; FEZ1 (IP) [PMID 16169070]; TNFRSF14 (Y2H) [PMID 17145710, 17353931]; PTN (IP) [PMID 16169070, 16713569]; EIF4A2 (IP) [PMID 17353931]; PRNP (IP) [PMID 16713569]; TAP1 (Y2H) [PMID 17145710]; TRIP6 (Y2H) [PMID 17145710, 17353931]; PDIA3 [PMID 17170699]; ELF3 (Y2H) [PMID 17145710, 17353931]; ATG5 (Y2H) [PMID 17145710]; COL1A1 (IP) [PMID 16189514]; CUL2 (Y2H) [PMID 17145710, 17353931]; UBQLN1 (IP) [PMID 16713569]; PAK2 (Y2H) [PMID 17145710]; GABARAPL2 (Y2H) [PMID 17145710]; YWHAZ [PMID 15161933]; VHL (Y2H) [PMID 17145710]